Sorbic acid (NF)
KEGG drug D05892

## Properties
- Formula: C6H8O2
- Exact mass: 112.0524
- Mol weight: 112.13

## Efficacy
- Pharmaceutic aid (antimicrobial preservative)

## Cross-references
- CAS: 110-44-1
- PubChem: 47207553
- LigandBox: D05892
- J-GLOBAL: J2.449J
